Relations of Homo sapiens TNNI2 in Comparative Toxicogenomics Database, through Pathway Commons
This database curates links between chemicals and genes. Its gene-to-gene pairs are inferred by rule, often only because both genes are linked to the same chemical, so the cited papers may not show a direct effect.

TNNI2 has its expression controlled by IFNA1 [PMID 20370541]; IFNA13 [PMID 20370541].
TNNI2 is affected by 2,3,7,8-tetrachlorodibenzodioxine [PMID 15328365, 21632981, 26238291]; Arsenic [PMID 25304211]; Lactic Acid [PMID 30851411]; aflatoxin B1 [PMID 21641981, 22100608]; benzo[a]pyrene [PMID 20106945, 21632981, 22316170, 32234424]; bis(2-ethylhexyl) phthalate [PMID 28412506]; bisphenol A [PMID 30903817]; cannabidiol [PMID 33244087]; cisplatin [PMID 27392435, 27594783]; copper(II) sulfate [PMID 19549813]; ethanol [PMID 29432896]; hydrogen peroxide [PMID 20044591]; paracetamol [PMID 29067470]; phenobarbital [PMID 19084549]; quercetin [PMID 21632981]; sodium arsenite [PMID 29301061, 37682722]; tris(2-butoxyethyl) phosphate [PMID 29024780]; urethane [PMID 28818685]; valproic acid [PMID 29154799]; zidovudine [PMID 20370541].